Regulon: uxuR regulon
Organism: Escherichia coli K-12 MG1655
Source: CoryneRegNet 7
Regulator gene: b4324, DNA-binding transcriptional repressor UxuR

Repressed targets (9):
Operon starting at b4322
  - uxuB (b4323), D-mannonate oxidoreductase: experimental (RegulonDB)
  - uxuA (b4322), D-mannonate dehydratase: site AAATTGGTTAACCACATC and ACAATGGTTGACCAATTT, experimental (RegulonDB)
- uxuR (b4324), DNA-binding transcriptional repressor UxuR: site TATTTGGTTGACCAGTTT and AATTTGATTAACCGCACC and TTACTGGTCAATCAAACT, experimental (RegulonDB)
Operon starting at b1617
  - uidC (b1615), outer membrane porin family protein UidC: experimental (RegulonDB)
  - uidA (b1617), beta-glucuronidase: site TGATTAGTTAACCAATTC, experimental (RegulonDB)
  - uidB (b1616), glucuronide:H(+) symporter: experimental (RegulonDB)
- exuR (b3094), DNA-binding transcriptional repressor ExuR: site CAGTGTTCGACCTGTTAG, experimental (RegulonDB)
- gntP (b4321), fructuronate transporter: site GATGTGGTTAACCAATTT and AAATTGGTCAACCATTGT, experimental (RegulonDB)
- lgoR (b4357), putative DNA-binding transcriptional regulator LgoR: site GACCTGGTTAATCACATT, experimental (RegulonDB)
